Reaction: Pinolenic acid (18:3(5Z,9Z,12Z)) (MNXM145797) + 1-Acyl-sn-glycero-3-phosphoethanolamine (18:1(9Z)) (MNXM145880) = Phosphatidylethanolamine (18:1(9Z)/18:3(5Z,9Z,12Z)) (MNXM145871) + H2O (WATER)
Not balanced or not checked.

The same reaction in each source database:
- BiGG: H+ + 1-Acyl-sn-glycero-3-phosphoethanolamine (18:1(9Z)) + Pinolenic acid (18:3(5Z,9Z,12Z)) = H2O H2O + Phosphatidylethanolamine (18:1(9Z)/18:3(5Z,9Z,12Z))
- ModelSEED: H2O + phosphatidylethanolamine (18:1(9Z)/18:3(5Z,9Z,12Z)) = H+ + 1-Acyl-sn-glycero-3-phosphoethanolamine (18:1(9Z)) + pinolenic acid (18:3(5Z,9Z,12Z))

Names: Phospholipase A2 (18:1(9Z)/18:3(5Z,12Z,15Z)); phospholipase A2 (18:1(9Z)/18:3(5Z,12Z,15Z)); R_PLPSA21819Z1835Z9Z12Z

Source identifiers: BiGG PLPSA21819Z1835Z9Z12Z, ModelSEED rxn35193
MetaNetX MNXR103022
